SORCS3: pathway-derived functional interactions
Reactome functional interaction network. Organism: Homo sapiens.

SORCS3 is functionally linked, without direction, to [same complex, shared input] NGF.
SORCS3 is functionally linked, without direction, to [same complex] NGFR.